Protein MTO1 homolog, mitochondrial (gene MTO1, UniProt Q9Y2Z2, HMDBP08277, locus 6q13)

Organism: Homo sapiens
Location: Mitochondrion
General function: Involved in FAD or FADH2 binding
Specific function: Involved in the 5-carboxymethylaminomethyl modification (mnm(5)s(2)U34) of the wobble uridine base in mitochondrial tRNAs
Domains: GIDA (PF01134)

Associated metabolites:
FAD

Gene Ontology:
Function: fad or fadh2 binding; binding; nucleoside binding; purine nucleoside binding; adenyl nucleotide binding
Process: ncrna metabolic process; trna processing; trna metabolic process; rna metabolic process; metabolic process; cellular macromolecule metabolic process; macromolecule metabolic process

References:
PMID 14574404, PMID 14702039, PMID 15489334, PMID 18083107, PMID 17974005, PMID 10810093, PMID 12011058